Single-cell SNP analyses and interpretations based on RNA-Seq data for colon cancer research
Single-cell SNP analyses and interpretations based on RNA-Seq data for colon cancer research. Jiahuan Chen, et al. Sci Rep. 2016;6:34420. PMC5039670, F4

The p53 signaling pathway and its gene interactions and mutations, along with the distribution of the expression of some important genes in the mutated and non-mutated samples were shown. Genes in light green did not contain SNPs. Genes partially in yellow contained mutations. The ratio of the yellow area of a gene indicated the sample ratio of this gene.

Candidate Homo sapiens genes, from OCR of the figure and alias matching: CDK6, CDK4, ATM, CDK2, ATR, E2F1, MYC, FAS, CASP8, BID, BAX, MDM2, CASP9, CASP3, PIGS, PERP, TSC2, IGFBP3, PTEN, MTOR, SIAH1, COP1
